mTOR Signaling: The Interface Linking Cellular Metabolism and Hepatitis B Virus Replication
mTOR Signaling: The Interface Linking Cellular Metabolism and Hepatitis B Virus Replication. Xueyu Wang, et al. Virol Sin. 2021 Dec;36(6):1303-1314. PMC8692646, F1

HBV infection activates the PI3K/Akt/mTOR signaling pathway. Growth factors and nutrition, including glucose and amino acids, are factors known to activate the PI3K/Akt/mTOR signaling pathway. During the HBV infection process, HBsAg and pre-S mutant protein may accumulate in the ER lumen to trigger ER stress, thereby activating the PI3K/Akt/mTOR signaling pathway. In addition, HBsAg and HBx indirectly activates the mTOR signaling by regulating Wnt/β-GSK3 pathway. HBx-mediated activation of the RAS/RAF/MAPK pathway and IKKβ induces the mTOR signaling pathway by inhibiting the activity of TSC1/2. Additionally, HBx indirectly modulates p53, AFP, or Wnt/β-GSK3 pathway to activate the mTOR signaling pathway. More importantly, HBV infection interferes with hepatic metabolism signaling pathways, including glucose homeostasis and lipid metabolism pathways. Abbreviations: GLUTs, glucose transporters; AATs, amino acid transports; RTKs: receptor tyrosine kinases; IKKβ, IκB kinase β; AFP, alpha fetoprotein; PTEN, phosphatase and tensin homolog; SREBP1/2, sterol regulatory element-binding protein 1/2; PGC1α, PPARγ coactivator 1α; HIF1, hypoxia-inducible factor; TFEB, transcription factor EB.

Text mining of the figure suggests these Homo sapiens genes: TSC2, TSC1, RHEB, PTEN, ULK1, TFEB
